PAG1
Type: protein
Organism: Homo sapiens
Identifier: Q9NWQ8
Protein name: Phosphoprotein associated with glycosphingolipid-enriched microdomains 1

Curated causal relations that act on it:
FYN (Tyrosine-protein kinase Fyn) up-regulates the activity of PAG1 by phosphorylation.
  Evidence (PMID 12218089; Homo sapiens): Thus, Fyn mediates Csk-binding protein-Csk interaction and recruits Csk to rafts by phosphorylating Csk-binding protein.

LYN (Tyrosine-protein kinase Lyn) up-regulates the activity of PAG1 by phosphorylation at Tyr317 (EEEISAMySSVNKPG), Tyr387 (SEEPEPDyEAIQTLN), Tyr417 (LVPKENDyESISDLQ).
  Evidence (PMID 16920712; Chlorocebus aethiops): Here we show that Lyn interacts with C-terminal Src kinase-binding protein (Cbp), an adaptor protein that recruits negative regulators C-terminal Src kinase (Csk)/Csk-like protein-tyrosine kinase (Ctk). Lyn phosphorylated Cbp on several tyrosine residues, including Tyr314, which recruited Csk/Ctk to suppress Lyn kinase activity.Thus, a single phosphotyrosine residue on Cbp coordinates a two-phase process involving distinct negative regulatory pathways to inactivate, then degrade, Lyn.